PPY (pancreatic polypeptide)
Signalling relations curated in SPIKE. Organism: Homo sapiens.

Interacts with: EPB41 (IP) [PMID 17353931]; IKBKE (IP) [PMID 17353931]; HLA-B (IP) [PMID 17353931]; CCDC90B (Y2H) [PMID 16169070]